GTP diphosphokinase
Rhea reaction RHEA:22088

Enzyme classification: EC 2.7.6.5, GTP diphosphokinase
Equation: GTP + ATP = guanosine 3'-diphosphate 5'-triphosphate + AMP
Left side:
- GTP [GTP(4−)]: CHEBI:37565; formula C10H12N5O14P3, charge -4; SMILES Nc1nc2c(ncn2[C@@H]2O[C@H](COP(=O)([O-])OP(=O)([O-])OP(=O)([O-])[O-])[C@@H](O)[C@H]2O)c(=O)[nH]1
- ATP [ATP(4−)]: CHEBI:30616; formula C10H12N5O13P3, charge -4; SMILES Nc1ncnc2c1ncn2[C@@H]1O[C@H](COP(=O)([O-])OP(=O)([O-])OP(=O)([O-])[O-])[C@@H](O)[C@H]1O
Right side:
- guanosine 3'-diphosphate 5'-triphosphate [guanosine 3'-diphosphate 5'-triphosphate hexaanion]: CHEBI:142410; formula C10H12N5O20P5, charge -6; SMILES Nc1nc2c(ncn2[C@@H]2O[C@H](COP(=O)([O-])OP(=O)([O-])OP(=O)([O-])[O-])[C@@H](OP(=O)([O-])OP(=O)([O-])O)[C@H]2O)c(=O)[nH]1
- AMP [adenosine 5'-monophosphate(2−)]: CHEBI:456215; formula C10H12N5O7P, charge -2; SMILES Nc1ncnc2c1ncn2[C@@H]1O[C@H](COP(=O)([O-])[O-])[C@@H](O)[C@H]1O
Reaction SMILES (left to right): NC1=NC2=C(N=CN2[C@@H]2O[C@H](COP(=O)([O-])OP(=O)([O-])OP(=O)([O-])[O-])[C@@H](O)[C@H]2O)C(=O)N1.NC1=NC=NC2=C1N=CN2[C@@H]1O[C@H](COP(=O)([O-])OP(=O)([O-])OP(=O)([O-])[O-])[C@@H](O)[C@H]1O>>NC1=NC2=C(N=CN2[C@@H]2O[C@H](COP(=O)([O-])OP(=O)([O-])OP(=O)([O-])[O-])[C@@H](OP(=O)([O-])OP(=O)([O-])O)[C@H]2O)C(=O)N1.NC1=NC=NC2=C1N=CN2[C@@H]1O[C@H](COP(=O)([O-])[O-])[C@@H](O)[C@H]1O
Status: approved, chemically balanced.
Gene Ontology function: GO:0008728 GTP diphosphokinase activity
Cross-references: EcoCyc GTPPYPHOSKIN-RXN; MetaCyc GTPPYPHOSKIN-RXN; KEGG R00429

Enzymes curated in Swiss-Prot (45 proteins, 31 organisms):
- Bacillus subtilis (strain 168): yjbM, GTP pyrophosphokinase YjbM (O31611; physiological direction left-to-right; experimental; PMID:26460002); relA, GTP pyrophosphokinase (O54408); ywaC, GTP pyrophosphokinase YwaC (P39583)
- Mycobacterium tuberculosis (strain ATCC 25618 / H37Rv): relA, Bifunctional (p)ppGpp synthase/hydrolase RelA (P9WHG9; experimental; PMID:10375643)
- Oryza sativa subsp. japonica (Rice): RSH3, Probable GTP diphosphokinase RSH3, chloroplastic (Q67UU0); CRSH2, GTP diphosphokinase CRSH2, chloroplastic (Q6ATB2; physiological direction right-to-left; experimental; PMID:17938177); CRSH1, GTP diphosphokinase CRSH1, chloroplastic (Q6ATB4; physiological direction right-to-left; experimental; PMID:17938177); CRSH3, GTP diphosphokinase CRSH3, chloroplastic (Q75IS2; physiological direction right-to-left; experimental; PMID:17938177); RSH2, Probable GTP diphosphokinase RSH2, chloroplastic (Q7XAP4); RSH1, Putative GTP diphosphokinase RSH1, chloroplastic (Q9AYT5)
- Arabidopsis thaliana (Mouse-ear cress): RSH1, Putative GTP diphosphokinase RSH1, chloroplastic (F4JHA2); RSH1, Putative GTP diphosphokinase RSH1, chloroplastic (P0DKG8); CRSH, Probable GTP diphosphokinase CRSH, chloroplastic (Q84R11); RSH2, Probable GTP diphosphokinase RSH2, chloroplastic (Q9LVJ3); RSH3, Probable GTP diphosphokinase RSH3, chloroplastic (Q9M5P5); RSH2, Probable GTP diphosphokinase RSH2, chloroplastic (Q9M5P6); RSH3, Probable GTP diphosphokinase RSH3, chloroplastic (Q9SYH1)
- Brucella abortus (strain 2308): rsh, GTP pyrophosphokinase rsh (Q2YN11)
- Brucella abortus biovar 1 (strain 9-941): rsh, GTP pyrophosphokinase rsh (Q57E90)
- Brucella melitensis biotype 1 (strain ATCC 23456 / CCUG 17765 / NCTC 10094 / 16M): rsh, GTP pyrophosphokinase rsh (Q8YG65)
- Brucella ovis (strain ATCC 25840 / 63/290 / NCTC 10512): rsh, GTP pyrophosphokinase rsh (A5VPI9)
- Brucella suis biovar 1 (strain 1330): rsh, GTP pyrophosphokinase rsh (Q8CY42)
- Corynebacterium glutamicum (strain ATCC 13032 / DSM 20300 / JCM 1318 / BCRC 11384 / CCUG 27702 / LMG 3730 / NBRC 12168 / NCIMB 10025 / NRRL B-2784 / 534): relA, GTP pyrophosphokinase (O87331)
- Escherichia coli (strain K12): relA, GTP pyrophosphokinase (P0AG20); spoT, Bifunctional (p)ppGpp synthase/hydrolase SpoT (P0AG24)
- Escherichia coli O157:H7: relA, GTP pyrophosphokinase (P0AG22)
- Escherichia coli O6:H1 (strain CFT073 / ATCC 700928 / UPEC): relA, GTP pyrophosphokinase (P0AG21)
- Haemophilus influenzae (strain ATCC 51907 / DSM 11121 / KW20 / Rd): relA, GTP pyrophosphokinase (P44644)
- Mycobacterium bovis (strain ATCC BAA-935 / AF2122/97): relA, Probable GTP pyrophosphokinase (P66015)
- Mycobacterium leprae (strain TN): relA, Probable GTP pyrophosphokinase (Q49640)
- Mycobacterium tuberculosis (strain CDC 1551 / Oshkosh): relA, Bifunctional (p)ppGpp synthase/hydrolase RelA (P9WHG8)
- Myxococcus xanthus: relA, GTP pyrophosphokinase (O52177)
- Photobacterium angustum (strain S14 / CCUG 15956) (Vibrio sp. (strain S14 / CCUG 15956)): relA, GTP pyrophosphokinase (P55133)
- Shigella flexneri: relA, GTP pyrophosphokinase (P0AG23)
- Staphylococcus aureus: relA, GTP pyrophosphokinase (P0A0F0)
- Staphylococcus aureus (strain MRSA252): relA, GTP pyrophosphokinase (Q6GG70)
- Staphylococcus aureus (strain MSSA476): relA, GTP pyrophosphokinase (Q6G8T5)
- Staphylococcus aureus (strain MW2): relA, GTP pyrophosphokinase (P0A0E9)
- Staphylococcus aureus (strain Mu50 / ATCC 700699): relA, GTP pyrophosphokinase (Q931Q4)
- Staphylococcus aureus (strain N315): relA, GTP pyrophosphokinase (Q99TL8)
- Staphylococcus epidermidis (strain ATCC 12228 / FDA PCI 1200): relA, GTP pyrophosphokinase (Q8CS97)
- Staphylococcus epidermidis (strain ATCC 35984 / DSM 28319 / BCRC 17069 / CCUG 31568 / BM 3577 / RP62A): relA, GTP pyrophosphokinase (Q5HNR8)
- Streptococcus dysgalactiae subsp. equisimilis (Streptococcus equisimilis): relA, Bifunctional (p)ppGpp synthase/hydrolase RelA (Q54089)
- Streptomyces antibioticus: relA, GTP pyrophosphokinase (O85709)
- Streptomyces coelicolor (strain ATCC BAA-471 / A3(2) / M145): relA, GTP pyrophosphokinase (P52560)

Literature: PMID:6161916, PMID:184817
